superpathway of CDP-glucose-derived O-antigen building blocks biosynthesis

Source: MetaCyc pathway diagram

Identifier: PWY-5823

Processes:
1. H+ + α-D-glucopyranose 1-phosphate + CTP <=> diphosphate + CDP-α-D-glucose
   catalysed by: AscA (needs or is activated by Mg2+, Mn2+, Co2+)
2. CDP-α-D-glucose => H2O + CDP-4-dehydro-6-deoxy-D-glucose
   catalysed by: AscB
3. CDP-4-dehydro-6-deoxy-D-glucose + NAD(P)H + H+ => H2O + NAD(P)+ + CDP-4-dehydro-3,6-dideoxy-D-glucose
   catalysed by: CDP-4-dehydro-6-deoxyglucose reductase (AscC, AscD)
4. H+ + NADPH + CDP-4-dehydro-3,6-dideoxy-D-glucose => NADP+ + CDP-α-D-paratose
   catalysed by: RfbS
5. CDP-α-D-paratose => CDP-α-D-tyvelose
   catalysed by: RfbE
6. CDP-4-dehydro-3,6-dideoxy-D-glucose => CDP-4-dehydro-3,6-dideoxy-D-glucose epimer
   catalysed by: AscE
7. NAD(P)H + H+ + CDP-4-dehydro-3,6-dideoxy-D-glucose epimer => CDP-ascarylose + NAD(P)+
   catalysed by: AscF
8. CDP-4-dehydro-3,6-dideoxy-D-glucose + H+ + NADPH => NADP+ + CDP-α-D-abequose
   catalysed by: RfbJ
